Type II diabetes mellitus
Organism: Bos taurus. WikiPathways WP3117.
This pathway was inferred from Homo sapiens pathway WP1584 with a 100.0% conversion rate.
Classified as: type 2 diabetes mellitus; hyperglycemia; type B pancreatic cell; type 2 diabetes mellitus pathway

Insulin resistance is strongly associated with type II diabetes. "Diabetogenic" factors including FFA, TNFalpha and cellular stress induce insulin resistance through inhibition of IRS1 functions. Serine/threonine phosphorylation, interaction with SOCS, regulation of the expression, modification of the cellular localization, and degradation represent the molecular mechanisms stimulated by them. Various kinases (ERK, JNK, IKKbeta, PKCzeta, PKCtheta and mTOR) are involved in this process.

The development of type II diabetes requires impaired beta-cell function. Chronic hyperglycemia has been shown to induce multiple defects in beta-cells. Hyperglycemia has been proposed to lead to large amounts of reactive oxygen species (ROS) in beta-cells, with subsequent damage to cellular components including PDX-1. Loss of PDX-1, a critical regulator of insulin promoter activity, has also been proposed as an important mechanism leading to beta-cell dysfunction.

 Although there is little doubt as to the importance of genetic factors in type II diabetes, genetic analysis is difficult due to complex interaction among multiple susceptibility genes and between genetic and environmental factors. Genetic studies have therefore given very diverse results. Kir6.2 and IRS are two of the candidate genes. It is known that Kir6.2 and IRS play central roles in insulin secretion and insulin signal transmission, respectively.

Steps of the pathway (the order is not curated; it follows the arrows of the diagram):
1. [Apoptosis] -> Impaired Insulin Secretion (dashed line)
2. INS -> Impaired Insulin Secretion (dashed line)
3. Ca²⁺ -> INS (dashed line)
4. Obesity -| ADIPOQ
5. ADIPOQ -> SLC2A4 (dashed line)
6. SLC2A4 -> Insulin Resistance (dashed line)
7. INS -> IR-A (INSR)
8. IR-A (INSR) -> IRS1
9. IR-A (INSR) -> MAPK1 (dashed line)
10. IRS1 -> PIK3R5
11. PIK3R5 -> SLC2A4 (dashed line)
12. PIK3R5 -> Insulin Resistance (dashed line)
13. PIK3R5 -> PRKCZ (dashed line)
14. PRKCZ -| IRS1
15. MAPK1 -| IRS1 (dashed line)
16. SOCS4 -| IR-A (INSR)
17. SOCS4 -| IRS1
18. obesity -> FFA
19. FFA -> MAPK8 (dashed line)
20. TNF -> MAPK8 (dashed line)
21. TNF -> MTOR (dashed line)
22. transient hyperglycemia hyperinsulinism -> Type II diabetes mellitus (dashed line)
23. PRKCD -| IRS1 + Insulin Resistance
24. Glucose -> GK (catalysed by SLC2A2)
25. GK -> PHKA2 (dashed line)
26. PHKA2 -> Pyruvate
27. Pyruvate -> ATP + Impaired Insulin Secretion (dashed line)
28. ATP -| KCNJ11

Also drawn, without a connecting line: IKBKB; MAPK8; SURF1

Gene products (22): KCNJ11, TNF, INSR, MAPK1, MAFA, SLC2A4, SLC2A2, PRKCZ, INS, PIK3R5, ADIPOQ, PHKA2, MAPK8, GK, IKBKB, CACNA1A, SOCS4, IRS1, MTOR, PDX1, PRKCD, SURF1

Small molecules: Ca²⁺, Pyruvate, ATP, Glucose

Linked pathways: Apoptosis
Diagram labels: Adipoctokine signaling pathway; Insulin signaling pathway; +ps (serine phosphorylation); Adipocytokine Signaling Pathway; Maturity onset diabetes of the young; Ca 2+ dependent; Glucose ( hyperglycemia); Pancreatic beta cell; glycation, hexosamine pathway, respiratory chain; ROS; DNA; Prevention of membrane depolarization